EC 3.4.22.15: cathepsin L (BRENDA) (part 9 of 22)

Inhibitors (-) (continued):
- EGTA (40.55% inhibition at 0.1 mM); Misgurnus mizolepis [Ahn 2010]
- endopin 2 (endogenous protease inhibitor. High level of co-localization with enkephalin and NPY neuropeptides present in secretory vesicles of adrenal medullary chriomaffin cells in primary culture. Expression in brain, pituitary, adrenal medulla, and other neuroendocrine tissues); Bos taurus [Hwang 2009]
- endopin 2 (enodgenous inhibitor, present in pituitary gland); Homo sapiens [Hook 2009]
- endopin 2C (endopin 2C inactivaties cathepsin L by binding to the enzyme, after dissociation from cathepsin L its activity is recovered within 60 min); Homo sapiens [Hwang 2006]
- Ep-460; Homo sapiens, Oryctolagus cuniculus [Mason 1985, Mason 1984]
- Ep-475; Oryctolagus cuniculus, Homo sapiens [Maciewicz 1985, Mason 1985, Mason 1984]
- Ep-475 (cathepsin L irreversible binding); Homo sapiens [Lankelma 2010]
- ethanesulfonothioate; Homo sapiens [Chowdhury 2008]
- Fe2+ (5% residual activity at 1 mM); Hypophthalmichthys molitrix [Liu 2006b]
- Fe3+ (complete inhibition at 1 mM); Hypophthalmichthys molitrix [Liu 2006b]
- FeCl3; Cyprinus carpio [Aranishi 1997]
- Flufenamic acid; Capra hircus [Raghav 1993]
- fragment p41 of major histocompatibility complex class II-associated invariant chain (inhibitory to human cathepsin V, cathepsin L, cathepsin K, cathepsin F with Ki values in the low nanomolar range. Ki values are sufficiently low to ensure complex formation at physiological concentrations. Regulation of the proteolytic activity of most of the cysteine cathepsins by the p41 fragment is an important and widespread control mechanism of antigen presentation); Homo sapiens, Mus musculus [Mihelic 2008]
- FY-CHO; Homo sapiens [Pranjol 2019]
- glucose (high concentrations); Homo sapiens [Urbich 2008]
- gossypol; Cavia porcellus [McDonald 1988]
- Hg2+; Cavia porcellus, Rattus norvegicus [McDonald 1988, Kirschke 1982, Aranishi 1997, Kirschke 1977]
- Hg2+ (19.61% residual activity at 5 mM); Patiria pectinifera [Lee 2012]
- Hg2+ (37.32% residual activity at 1 mM); Misgurnus mizolepis [Ahn 2010]
- Hg2+ (HgCl2); Cyprinus carpio, Oncorhynchus keta [Aranishi 1997, Yamashita 1990]
- Hg2+ (HgCl2; weak); Oryctolagus cuniculus [Mason 1984]
- HgCl2; Homo sapiens [Chowdhury 2008]
- indomethacin; Capra hircus [Raghav 1993]
- iodoacetamide; Oryctolagus cuniculus, Rattus norvegicus [Okitani 1980, Kirschke 1977]
- iodoacetamide (complete inhibition); Clonorchis sinensis [Ma 2019]
- iodoacetate (complete inhibition at 1 mM); Gadus chalcogrammus [Hu 2007b]
- iodoacetic acid; Cavia porcellus, Oryctolagus cuniculus, Rattus norvegicus, Papio ursinus, Oncorhynchus keta [McDonald 1988, Mason 1984, Kirschke 1977, Coetzer 1995, Reddy 1992, Yamashita 1990]
- iodoacetic acid (1 mM, complete loss of activity); Apostichopus japonicus [Zhu 2008a]
- iodoacetic acid (10 mM, 15% residual activity); Clostridioides difficile [Janoir 2007]
- iodoacetic acid (strong); Oryctolagus cuniculus [Okitani 1980]
- isonicotinyl-leucyl-leucyl-leucinal; Rattus norvegicus [Ito 2009]
- JPM-565 (cathepsin L irreversible binding); Homo sapiens [Lankelma 2010]
- JPM-OEt (cathepsin L irreversible binding); Homo sapiens [Lankelma 2010]
- KAPR-acetyl-K-QLATKAARKSAPA; Homo sapiens [Adams-Cioaba 2011]
- KAPRKQLAT-acetyl-K-AARKSAPA; Homo sapiens [Adams-Cioaba 2011]
- KAPRKQLATKAAR-dimethyl-K-SAPA; Homo sapiens [Adams-Cioaba 2011]
- KAPRKQLATKAARKSAPA; Homo sapiens [Adams-Cioaba 2011]
- kininogen domain 3; Homo sapiens [Novinec 2007]
- L-1-tosyl-2-phenylethylchloromethylketone; Oryctolagus cuniculus [Okitani 1980]
- L-3-carboxy-trans-2,3-epoxypropionyl-leucylamido-(3-methyl)butane; Oryctolagus cuniculus [Maciewicz 1988a]
- L-3-trans-propylcarbamoyloxirane-2-carbonyl-L-isoleucyl-L-proline; Trypanosoma brucei [Steverding 2012]
- L-Phe-L-Arg-7-amido-4-methylcoumarin (the susceptibility of recombinant enzyme to substrate inhibition at 25°C is partially reversible, i.e., it is absent at 37°C and is displayed when the same enzyme sample is assayed again at 25°C); Trypanosoma brucei [Costa 2012]
- L-trans-epoxy-succinyl-leucylamido-(4-guanidino)-butane (complete inhibition at 0.1 mM); Gadus chalcogrammus [Hu 2007b]
- L-trans-epoxysuccinyl-leucylamido(3-methyl)butane; Cavia porcellus [McDonald 1988]
- L-trans-epoxysuccinyl-leucylamido-(4-guanidino)butane (E-64); Homo sapiens [Beavers 2008]
- L-trans-epoxysuccinylleucylamido-(4-guanidino)butane (i.e. E-64, complete inhibition at 0.26 mM); Homo sapiens [Adams-Cioaba 2011]
- Leu-CH2Cl; Rattus norvegicus [Kirschke 1977]
- Leu-Leu-Tyr-CHN2; Homo sapiens [Crawford 1988]
- leupeptin; Cavia porcellus, Gallus gallus, Rattus norvegicus, Homo sapiens, Oryctolagus cuniculus, Cyprinus carpio, Papio ursinus, Paramecium tetraurelia, Oncorhynchus keta, Ovis aries, Priacanthus macracanthus, Mus musculus, Patiria pectinifera [McDonald 1988, Dufour 1987, Recklies 1985, Mason 1985, Mason 1984, Aranishi 1997, Okitani 1980, Coetzer 1995, Katunuma 1985, V÷lkel 1996, Reddy 1992, Yamashita 1990, Pike 1992, Hu 2010, Savalas 2011, Lee 2012]
- leupeptin (0.1 mM, less than 10% residual activity); Clostridioides difficile [Janoir 2007]
- leupeptin (0.1 mg/ml); Rattus norvegicus [Ohshita 2006]
- leupeptin (1 mM, 31% residual activity); Apostichopus japonicus [Zhu 2008a]
- leupeptin (11.06% residual activity at 0.001 mg/ml); Dosidicus gigas [Cardenas-Lopez 2009]
- leupeptin (95.85% inhibition at 0.1 mM); Misgurnus mizolepis [Ahn 2010]
- leupeptin (98% inhibition at 0.1 mM); Haliotis discus hannai [Shen 2015]
- leupeptin (about 95% inhibition at 0.1 mM); Decapterus maruadsi [Zhong 2012]
- leupeptin (complete inhibition at 0.1 mM); Gadus chalcogrammus [Hu 2007b]
- leupeptin (inhibition of gelatinolytic activity and of autolcleavage of cathepsin L); Homo sapiens [BRENDA reference 755110]
- leupeptin (pseudo-irreversible inhibitor); Rattus norvegicus [Kirschke 1977]
- leupeptin (reversible inhibition of hydrolysis of leucine enkephalin); Rattus norvegicus [Marks 1987]
- leupeptin (strong inhibition); Cricetulus griseus [Luo 2019]
- LFLRL (0.05 mM, 78% inhibition); Homo sapiens [Brinker 2000]
- LFLTR-NH2 (IC50: 0.0008 mM); Homo sapiens [Brinker 2000]
- LKFTF (0.05 mM, 24% inhibition; 0.05 mM, 32% inhibition); Homo sapiens [Brinker 2000]
- LKFTR (0.05 mM, 78% inhibition); Homo sapiens [Brinker 2000]
- LKLFF (0.05 mM, 42% inhibition); Homo sapiens [Brinker 2000]
- LKLFW (0.05 mM, 22% inhibition); Homo sapiens [Brinker 2000]
- LKLLW (0.05 mM, 75% inhibition); Homo sapiens [Brinker 2000]
- LLFLW (0.05 mM, 52% inhibition); Homo sapiens [Brinker 2000]
- LLFRW (0.05 mM, 52% inhibition); Homo sapiens [Brinker 2000]
- LLLLR (0.05 mM, 62% inhibition); Homo sapiens [Brinker 2000]
- LLLLW (0.05 mM, 37% inhibition); Homo sapiens [Brinker 2000]
- LLLRW (0.05 mM, 83% inhibition); Homo sapiens [Brinker 2000]
- LLLTB (0.05 mM, 58% inhibition); Homo sapiens [Brinker 2000]
- LLLTL (0.05 mM, 67% inhibition); Homo sapiens [Brinker 2000]
- LLLTR-NH2 (IC50: 0.0005 mM); Homo sapiens [Brinker 2000]
- LLLTW (0.05 mM, 62% inhibition); Homo sapiens [Brinker 2000]
- LLYLW (0.05 mM, 47% inhibition); Homo sapiens [Brinker 2000]
- LLYTB (0.05 mM, 25% inhibition); Homo sapiens [Brinker 2000]
- LLYTR (0.05 mM, 62% inhibition); Homo sapiens [Brinker 2000]
- LLYTW (0.05 mM, 30% inhibition); Homo sapiens [Brinker 2000]
- low-MW cysteine proteinase inhibitor; Homo sapiens [Pagano 1984]
- LRFTF (0.05 mM, 25% inhibition); Homo sapiens [Brinker 2000]
- LRLLW (0.05 mM, 73% inhibition); Homo sapiens [Brinker 2000]
- LWFFW (0.05 mM, 61% inhibition); Homo sapiens [Brinker 2000]
- LWFRQ (0.05 mM, 20% inhibition); Homo sapiens [Brinker 2000]
- LWFRW (0.05 mM, 20% inhibition); Homo sapiens [Brinker 2000]
- LWLFL (0.05 mM, 73% inhibition); Homo sapiens [Brinker 2000]
- LWLFW (0.05 mM, 31% inhibition); Homo sapiens [Brinker 2000]
- LWLLW (0.05 mM, 52% inhibition); Homo sapiens [Brinker 2000]
- MDL28170; Homo sapiens, feline calicivirus, Murine norovirus 1, Porcine enteric sapovirus [Shah 2010, Shivanna 2014]
- MENT (potent and very specific irreversible cathepsin L inhibitor); Mus musculus [Bulynko 2006]
- Mersalyl acid; Cavia porcellus [McDonald 1988]
- methyl (13alpha,17alpha,20S,24Z)-3-hydroxylanosta-7,24-dien-26-oate (competitive inhibition); Homo sapiens [Ramalho 2014]
- methyl (3Z,13alpha,17alpha,20S,24Z)-3-(hydroxyimino)lanosta-7,24-dien-26-oate (competitive inhibition); Homo sapiens [Ramalho 2014]
- methyl 5-acetyloxy-dinaphtho[1,2-2'3']furan-7,12-dione-6-carboxylate (furanquinone from Paulownia tomentosa stem, inhibitory to both cathepsin L and cathepsin K); Homo sapiens [Park 2009]
- methyl 5-hydroxy-dinaphtho[1,2-2'3']furan-7,12-dione-6-carboxylate (furanquinone from Paulownia tomentosa stem, inhibitory to both cathepsin L and cathepsin K); Homo sapiens [Park 2009]
- methylphenylazoformate; Rattus norvegicus [Kirschke 1977]
- MG-132 (0.001 mM); Mus musculus [Pager 2006]
- Mg2+ (66% residual activity at 1 mM); Hypophthalmichthys molitrix [Liu 2006b]
- Mn2+; Rattus norvegicus [Kirschke 1977]
- Mn2+ (65% residual activity at 1 mM); Hypophthalmichthys molitrix [Liu 2006b]
- morpholinurea-leucyl-homophenyl-vinyl sulfone phenyl (moderate inhibitor); Toxoplasma gondii [Larson 2009]
- morpholinylsuccinyl-leucyl-leucyl-leucinal; Rattus norvegicus [Ito 2009]
- N-(1-cyano-3-pyrrolidinyl)[1,1'-biphenyl]-4-carboxamide (IC50: 0.00085 mM); Homo sapiens [Falgueyret 2001]
- N-(1-cyano-3-pyrrolidinyl)benzamide (IC50: 0.00175 mM); Homo sapiens [Falgueyret 2001]
- N-(1-cyano-3-pyrrolidinyl)benzenesulfonamide (IC50: 0.00008 mM); Homo sapiens [Falgueyret 2001]
- N-(1-cyanopyrrolidin-3-yl)benzenesulfonamide; Homo sapiens [Kishore Kumar 2010]
- N-(2,6-dimethylbenzoyl)-L-phenylalanyl-L-lysinamide; Homo sapiens [Torkar 2013]
- N-(2-chloro-5-nitrobenzoyl)-L-phenylalanyl-L-lysinamide; Homo sapiens [Torkar 2013]
- N-(3-phenylpropanoyl)-L-phenylalanyl-L-lysinamide; Homo sapiens [Torkar 2013]
- N-(4-[[2-cyano-7-(2-cyclohexylethyl)-7H-pyrrolo[2,3-d]pyrimidin-6-yl]methoxy]phenyl)acetamide (pyrrolopyrimidine inhibitor by modification of the P3 moieties); Homo sapiens [Irie 2008a]
- N-(4-[[2-cyano-7-(2-cyclohexylethyl)-7H-pyrrolo[2,3-d]pyrimidin-6-yl]methoxy]phenyl)propanamide (pyrrolopyrimidine inhibitor by modification of the P3 moieties); Homo sapiens [Irie 2008a]
- N-(4-benzyl-1-methylpiperidin-4-yl)-2-cyano-4-[(spiro[2.5]oct-6-ylmethyl)amino]pyrimidine-5-carboxamide; Homo sapiens [Irie 2008b]
- N-(4-biphenylacetyl)-S-methylcysteine-(D)-Arg-Phe-beta-phenethylamide (also called Cat L inhibitor 7, specific inhibitor); Homo sapiens [Lecaille 2007]
- N-(4-bromobenzoyl)-L-phenylalanyl-L-lysinamide; Homo sapiens [Torkar 2013]
- N-(biphenyl-4-ylcarbonyl)-L-phenylalanyl-L-lysinamide; Homo sapiens [Torkar 2013]
- N-(cyclopent-1-en-1-ylcarbonyl)-L-phenylalanyl-L-lysinamide; Homo sapiens [Torkar 2013]
- N-(naphthalen-2-ylcarbonyl)-L-phenylalanyl-L-lysinamide; Homo sapiens [Torkar 2013]
- N-(pentafluorobenzoyl)-L-phenylalanyl-L-lysinamide; Homo sapiens [Torkar 2013]
- N-(piperidin-2-ylcarbonyl)-L-phenylalanyl-L-lysinamide; Homo sapiens [Torkar 2013]
- N-(pyridin-2-ylcarbonyl)-L-phenylalanyl-L-lysinamide; Homo sapiens [Torkar 2013]
- N-[(1-cyano-2-pyrrolidinyl)methyl]benzamide (IC50: 0.023 mM); Homo sapiens [Falgueyret 2001]
- N-[(1-cyano-2-pyrrolidinyl)methyl]benzenesulfonamide (IC50: 0.0115 mM); Homo sapiens [Falgueyret 2001]
- N-[(1-cyano-3-azetidinyl)methyl]benzamide (IC50: 0.00065 mM); Homo sapiens [Falgueyret 2001]
- N-[(1-cyano-3-azetidinyl)methyl]benzenesulfonamide (IC50: 0.00005 mM); Homo sapiens [Falgueyret 2001]
- N-[(1-cyano-3-azetidinyl)methyl]cyclohexanecarboxamide (IC50: 0.000006 mM); Homo sapiens [Falgueyret 2001]
- N-[(1-cyano-3-pyrrolidinyl)methyl]benzenesulfonamide (IC50: 0.00035 mM); Homo sapiens [Falgueyret 2001]
- N-[(1R)-1-benzyl-2-pyrrolidin-1-ylethyl]-2-cyano-4-[(spiro[2.5]oct-6-ylmethyl)amino]pyrimidine-5-carboxamide; Homo sapiens [Irie 2008b]
- N-[(1R)-1-benzyl-2-pyrrolidin-1-ylpropyl]-2-cyano-4-[(spiro[2.5]oct-6-ylmethyl)amino]pyrimidine-5-carboxamide; Homo sapiens [Irie 2008b]
- N-[(1S)-1-benzyl-2-pyrrolidin-1-ylethyl]-2-cyano-4-[(spiro[2.5]oct-6-ylmethyl)amino]pyrimidine-5-carboxamide; Homo sapiens [Irie 2008b]
- N-[(2R)-2-[(2-amino-2-oxoethyl)amino]-2-[[(benzyloxy)carbonyl]amino]acetyl]-L-phenylalanyl-L-lysinamide; Homo sapiens [Torkar 2013]
- N-[(2R)-2-[(3-aminopropyl)amino]-2-[[(benzyloxy)carbonyl]amino]acetyl]-L-phenylalanyl-L-lysinamide; Homo sapiens [Torkar 2013]
- N-[(2R)-2-[[(benzyloxy)carbonyl]amino]-2-(3a,7a-dihydro-1H-indol-3-ylamino)acetyl]-L-phenylalanyl-L-lysinamide; Homo sapiens [Torkar 2013]
- N-[(2R)-2-[[(benzyloxy)carbonyl]amino]-2-(propan-2-ylamino)acetyl]-L-phenylalanyl-L-lysinamide; Homo sapiens [Torkar 2013]
- N-[(2R)-2-[[(benzyloxy)carbonyl]amino]-2-[(2-carbamimidamidoethyl)amino]acetyl]-L-phenylalanyl-L-lysinamide; Homo sapiens [Torkar 2013]
- N-[(2S)-1-(1H-indol-3-yl)-3-oxopropan-2-yl]-N2-(naphthalen-1-ylsulfonyl)-L-isoleucinamide; Homo sapiens [Kishore Kumar 2010]
- N-[(2S)-1-(3-chlorophenyl)-3-[(cyanomethyl)amino]but-3-en-2-yl]benzamide; Homo sapiens [Kishore Kumar 2010]
- N-[(2S)-3-(3-chlorophenyl)-1-[(cyanomethyl)amino]-1-oxopropan-2-yl]-1,3-dimethyl-1H-pyrazole-4-carboxamide (pH and temperature not specified in the publication); Homo sapiens [Asaad 2009]
- N-[(2S)-3-(3-chlorophenyl)-1-[(cyanomethyl)amino]-1-oxopropan-2-yl]-1,3-dimethyl-1H-pyrazole-5-carboxamide (pH and temperature not specified in the publication); Homo sapiens [Asaad 2009]
- N-[(2S)-3-(3-chlorophenyl)-1-[(cyanomethyl)amino]-1-oxopropan-2-yl]-1-methyl-3-(propan-2-yl)-1H-pyrazole-5-carboxamide (pH and temperature not specified in the publication); Homo sapiens [Asaad 2009]
- N-[(2S)-3-(3-chlorophenyl)-1-[(cyanomethyl)amino]-1-oxopropan-2-yl]-2,3-dimethylbenzamide (pH and temperature not specified in the publication); Homo sapiens [Asaad 2009]
- N-[(2S)-3-(3-chlorophenyl)-1-[(cyanomethyl)amino]-1-oxopropan-2-yl]-2,4-dimethyl-1,3-thiazole-5-carboxamide (pH and temperature not specified in the publication); Homo sapiens [Asaad 2009]
- N-[(2S)-3-(3-chlorophenyl)-1-[(cyanomethyl)amino]-1-oxopropan-2-yl]-2,5-dimethyl-1,3-oxazole-4-carboxamide (pH and temperature not specified in the publication); Homo sapiens [Asaad 2009]
- N-[(2S)-3-(3-chlorophenyl)-1-[(cyanomethyl)amino]-1-oxopropan-2-yl]-2,5-dimethylbenzamide (pH and temperature not specified in the publication); Homo sapiens [Asaad 2009]
- N-[(2S)-3-(3-chlorophenyl)-1-[(cyanomethyl)amino]-1-oxopropan-2-yl]-2,5-dimethylthiophene-3-carboxamide (pH and temperature not specified in the publication); Homo sapiens [Asaad 2009]
- N-[(2S)-3-(3-chlorophenyl)-1-[(cyanomethyl)amino]-1-oxopropan-2-yl]-2-methylbenzamide (pH and temperature not specified in the publication); Homo sapiens [Asaad 2009]
- N-[(2S)-3-(3-chlorophenyl)-1-[(cyanomethyl)amino]-1-oxopropan-2-yl]-3,5-dimethylbenzamide (pH and temperature not specified in the publication); Homo sapiens [Asaad 2009]
- N-[(2S)-3-(3-chlorophenyl)-1-[(cyanomethyl)amino]-1-oxopropan-2-yl]-3,7-dimethylnaphthalene-1-carboxamide (pH and temperature not specified in the publication); Homo sapiens [Asaad 2009]
- N-[(2S)-3-(3-chlorophenyl)-1-[(cyanomethyl)amino]-1-oxopropan-2-yl]-3-ethyl-1-methyl-1H-pyrazole-5-carboxamide (pH and temperature not specified in the publication); Homo sapiens [Asaad 2009]
- N-[(2S)-3-(3-chlorophenyl)-1-[(cyanomethyl)amino]-1-oxopropan-2-yl]-3-methylbenzamide (pH and temperature not specified in the publication); Homo sapiens [Asaad 2009]
- N-[(2S)-3-(3-chlorophenyl)-1-[(cyanomethyl)amino]-1-oxopropan-2-yl]-4-methylbenzamide (pH and temperature not specified in the publication); Homo sapiens [Asaad 2009]
- N-[(2S)-3-(3-chlorophenyl)-1-[(cyanomethyl)amino]-1-oxopropan-2-yl]-5,6,7,8-tetrahydronaphthalene-1-carboxamide (pH and temperature not specified in the publication); Homo sapiens [Asaad 2009]
- N-[(2S)-3-(3-chlorophenyl)-1-[(cyanomethyl)amino]-1-oxopropan-2-yl]benzamide (pH and temperature not specified in the publication); Homo sapiens [Asaad 2009]
- N-[(2S)-3-(3-chlorophenyl)-1-[(cyanomethyl)amino]-1-oxopropan-2-yl]cycloheptanecarboxamide (pH and temperature not specified in the publication); Homo sapiens [Asaad 2009]
- N-[(2S)-3-(3-chlorophenyl)-1-[(cyanomethyl)amino]-1-oxopropan-2-yl]cyclohex-1-ene-1-carboxamide (pH and temperature not specified in the publication); Homo sapiens [Asaad 2009]
- N-[(2S)-3-(3-chlorophenyl)-1-[(cyanomethyl)amino]-1-oxopropan-2-yl]cyclohexanecarboxamide (pH and temperature not specified in the publication); Homo sapiens [Asaad 2009]
- N-[(2S)-3-(3-chlorophenyl)-1-[(cyanomethyl)amino]-1-oxopropan-2-yl]naphthalene-1-carboxamide (pH and temperature not specified in the publication); Homo sapiens [Asaad 2009]
- N-[(2S)-3-(3-chlorophenyl)-1-[(cyanomethyl)amino]-1-oxopropan-2-yl]quinoline-4-carboxamide (pH and temperature not specified in the publication); Homo sapiens [Asaad 2009]
- N-[(2S)-4-methyl-1-oxo-1-[[(4S)-3-oxo-1-(pyridin-2-ylsulfonyl)azepan-4-yl]amino]pentan-2-yl]-1-benzofuran-2-carboxamide; Homo sapiens [Kishore Kumar 2010]
- N-[(4'-carboxy-2,2'-bipyridin-4-yl)carbonyl]-L-phenylalanyl-L-lysinamide; Homo sapiens [Torkar 2013]
- N-[(6-aminopyridin-3-yl)carbonyl]-L-phenylalanyl-L-lysinamide; Homo sapiens [Torkar 2013]
- N-[(benzyloxy)carbonyl]-3-(1H-indazol-1-yl)-L-alanyl-L-lysinamide; Homo sapiens [Torkar 2013]
- N-[(benzyloxy)carbonyl]-3-(1H-indol-1-yl)-L-alanyl-L-lysinamide; Homo sapiens [Torkar 2013]
- N-[(benzyloxy)carbonyl]-4-(thiophen-2-yl)-L-phenylalanyl-L-lysinamide; Homo sapiens [Torkar 2013]
- N-[(benzyloxy)carbonyl]-L-leucyl-N-[(3S)-7-amino-1-[(2,6-dimethylbenzoyl)oxy]-2-oxoheptan-3-yl]-L-phenylalaninamide (irreversible inhibitor); Homo sapiens [Torkar 2013]
- N-[(benzyloxy)carbonyl]-L-phenylalanyl-3-(1H-imidazol-1-yl)-L-alaninamide; Homo sapiens [Torkar 2013]
- N-[(benzyloxy)carbonyl]-L-phenylalanyl-4-amino-L-phenylalaninamide; Homo sapiens [Torkar 2013]
- N-[(benzyloxy)carbonyl]-L-phenylalanyl-6-hydroxy-L-lysinamide; Homo sapiens [Torkar 2013]
- N-[(benzyloxy)carbonyl]-L-phenylalanyl-L-alaninamide; Homo sapiens [Torkar 2013]
- N-[(benzyloxy)carbonyl]-L-phenylalanyl-L-argininamide; Homo sapiens [Torkar 2013]
- N-[(benzyloxy)carbonyl]-L-phenylalanyl-L-leucinamide; Homo sapiens [Torkar 2013]
- N-[(benzyloxy)carbonyl]-L-phenylalanyl-L-lysinamide; Homo sapiens [Torkar 2013]
- N-[(benzyloxy)carbonyl]-L-phenylalanyl-L-methioninamide; Homo sapiens [Torkar 2013]
- N-[(benzyloxy)carbonyl]-L-phenylalanyl-L-ornithinamide; Homo sapiens [Torkar 2013]
- N-[(benzyloxy)carbonyl]-L-phenylalanyl-L-valinamide; Homo sapiens [Torkar 2013]
- N-[(benzyloxy)carbonyl]-L-phenylalanyl-N6-methyl-L-lysinamide; Homo sapiens [Torkar 2013]
- N-[(benzyloxy)carbonyl]-L-tryptophyl-N-[(3S)-7-amino-1-[(2,6-dimethylbenzoyl)oxy]-2-oxoheptan-3-yl]-L-phenylalaninamide (irreversible inhibitor); Homo sapiens [Torkar 2013]
- N-[(benzyloxy)carbonyl]-L-tyrosyl-L-lysinamide; Homo sapiens [Torkar 2013]
- N-[3-(4-hydroxyphenyl)propanoyl]-L-phenylalanyl-L-lysinamide; Homo sapiens [Torkar 2013]
- N-[3-(acetyloxy)benzoyl]-L-phenylalanyl-L-lysinamide; Homo sapiens [Torkar 2013]
- N-[4-(1H-benzimidazol-2-yl)phenyl]-2,2-diphenylacetamide; Homo sapiens, Trypanosoma brucei brucei [Jefferson 2016]
- N-[4-(1H-benzimidazol-2-yl)phenyl]-2,2-diphenylacetamide (the compound shows significant inhibitory activity against rhodesain, but displays poor antitrypanosomal activity at 0.020 mM); Trypanosoma brucei rhodesiense [Jefferson 2016]
- N-[4-(5-benzoyl-1H-benzimidazol-2-yl)phenyl]-2-chlorobenzamide; Homo sapiens, Trypanosoma brucei brucei, Trypanosoma brucei rhodesiense [Jefferson 2016]
- N-[4-(acetyloxy)benzoyl]-L-phenylalanyl-L-lysinamide; Homo sapiens [Torkar 2013]
- N-[4-(dimethylamino)benzoyl]-L-phenylalanyl-L-lysinamide; Homo sapiens [Torkar 2013]
- N-[4-(trifluoromethyl)benzoyl]-L-phenylalanyl-L-lysinamide; Homo sapiens [Torkar 2013]
- N-[6-[(6-[3,3-dimethyl-2-[(1E,3E,5E)-5-(1,3,3-trimethyl-1,3-dihydro-2H-indol-2-ylidene)penta-1,3-dien-1-yl]-3H-indolium-1-yl]hexanoyl)amino]hexanoyl]-L-histidyl-L-threonyl-N-[(2R)-1-(benzylsulfanyl)-4-[(2,6-dimethylbenzoyl)oxy]-3-oxobutan-2-yl]-2,3,4,5,6-pentafluoro-L-phenylalaninamide; Homo sapiens [Dana 2019]
- N-acetyl-Leu-Leumethional (inhibition of gelatinolytic activity); Homo sapiens [BRENDA reference 755110]
- N-benzyl-2-[bis(3-bromophenyl)methylidene]hydrazinecarbothioamide; Homo sapiens [Kishore Kumar 2010]
- N-benzyl-2-cyano-4-[(1-methylpiperidin-4-yl)methoxy]-6-[(spiro[2.5]oct-6-ylmethyl)amino]pyrimidine-5-carboxamide; Homo sapiens [Irie 2008b]
- N-benzyl-2-cyano-4-[(1-methylpiperidin-4-yl)oxy]-6-[(spiro[2.5]oct-6-ylmethyl)amino]pyrimidine-5-carboxamide; Homo sapiens [Irie 2008b]
- N-benzyl-2-cyano-4-[2-(1-methylpiperidin-4-yl)ethoxy]-6-[(spiro[2.5]oct-6-ylmethyl)amino]pyrimidine-5-carboxamide; Homo sapiens [Irie 2008b]
- N-benzyloxycarbonyl-Phe-Phe-fluoromethylketone; Homo sapiens [Urbich 2008]
- N-benzyloxycarbonyl-phenylalanyl-phenylalanine-fluoromethyl ketone (an irreversible cathepsin inhibitor); Homo sapiens [Tamhane 2016]
- N-ethylmaleimide (10 mM, less than 10% residual activity); Clostridioides difficile [Janoir 2007]
- N2-[(benzyloxy)carbonyl]-L-arginyl-N-[(3S)-7-amino-1-[(2,6-dimethylbenzoyl)oxy]-2-oxoheptan-3-yl]-L-phenylalaninamide (irreversible inhibitor); Homo sapiens [Torkar 2013]
- N2-[(benzyloxy)carbonyl]-L-lysyl-N-[4-([[(5-methyl-7-oxo-7,8-dihydronaphthalen-2-yl)carbamoyl]oxy]methyl)phenyl]-L-lysinamide; Homo sapiens [Dana 2019]
- N2-[(benzyloxy)carbonyl]-L-ornithyl-N-[(3S)-7-amino-1-[(2,6-dimethylbenzoyl)oxy]-2-oxoheptan-3-yl]-L-phenylalaninamide (irreversible inhibitor); Homo sapiens [Torkar 2013]
- N2-[(benzyloxy)carbonyl]-N-[(3S)-1-cyanopyrrolidin-3-yl]-L-leucinamide; Homo sapiens [Kishore Kumar 2010]
- N2-acetyl-L-arginyl-L-lysyl-L-leucyl-L-leucyl-L-tryptophanamide (potent inhibitor); Homo sapiens [Torkar 2013]
- Nalpha-[(3-tert-butyl-1-methyl-1H-pyrazol-5-yl)carbonyl]-3-chloro-N-(cyanomethyl)-L-phenylalaninamide (pH and temperature not specified in the publication); Homo sapiens [Asaad 2009]

References:
[Maciewicz 1988a] Maciewicz, R.A.; Etherington, D.J. A comparison of four cathepsins (B, L, N and S) with collagenolytic activity from rabbit spleen (1988), Biochem. J., 256, 433-440.
[Crawford 1988] Crawford, C.; Mason, R.W.; Wikstrom, P.; Shaw, E. The design of peptidyldiazomethane inhibitors to distinguish between the cysteine proteinases calpain II, cathepsin L and cathepsin B (1988), Biochem. J., 253, 751-758.
[McDonald 1988] McDonald, J.K.; Kadkhodayan, S. Cathepsin L: a latent proteinase in guinea pig sperm (1988), Biochem. Biophys. Res. Commun., 151, 827-835.
[Marks 1987] Marks, N.; Berg, M.J. Rat brain cathepsin L: characterization and differentiation from cathepsin B utilizing opioid peptides (1987), Arch. Biochem. Biophys., 259, 131-143.
[Dufour 1987] Dufour, E.; Obled, A.; Valin, C.; Bechet, D.; Ribadeau-Dumas, B.; Huet, J.C. Purification and amino acid sequence of chicken liver cathepsin L (1987), Biochemistry, 26, 5689-5695.
[Maciewicz 1985] Maciewicz, R.A.; Etherington, D.J. Separation of cathepsins B, L, N and S from rabbit spleen (1985), Biochem. Soc. Trans., 13, 1169-1170.
[Recklies 1985] Recklies, A.D.; Mort, J.S. Rat mammary gland in culture secretes a stable high molecular weight form of cathepsin L (1985), Biochem. Biophys. Res. Commun., 131, 402-407.
[Mason 1985] Mason, R.W.; Green, G.D.J.; Barrett, A.J. Human liver cathepsin L (1985), Biochem. J., 226, 233-241.
[Pagano 1984] Pagano, M.; Esnard, F.; Engler, R.; Gauthier, F. Inhibition of human liver cathepsin L by alpha 2 cysteine-proteinase inhibitor and the low-Mr cysteine proteinase inhibitor from human serum (1984), Biochem. J., 220, 147-155.
[Mason 1984] Mason, R.W.; Taylor, M.A.J.; Etherington, D.J. The purification and properties of cathepsin L from rabbit liver (1984), Biochem. J., 217, 209-217.
[Kirschke 1982] Kirschke, H.; Kembhavi, A.A.; Bohley, P.; Barrett, A.J. Action of rat liver cathepsin L on collagen and other substrates (1982), Biochem. J., 201, 376-372.
[Aranishi 1997] Aranishi, F.; Ogata, H.; Hara, K.; Osatomi, K.; Ishihara, T.M. Purification and characterization of cathepsin L from hepatopancreas of carp Cyprinus carpio (1997), Comp. Biochem. Physiol. B, 118, 531-537.
[Okitani 1980] Okitani, A.; Matsukura, U.; Kato, H.; Fujimaki, M. Purification and some properties of a myofibrillar protein-degrading protease, cathepsin L, from rabbit skeletal muscle (1980), J. Biochem., 87, 1133-1143.
[Kirschke 1977] Kirschke, H.; Langner, J.; Wiederanders, B.; Ansorge, S.; Bohley, P. Cathepsin L. A new proteinase from rat-liver lysosomes (1977), Eur. J. Biochem., 74, 293-301.
[Coetzer 1995] Coetzer, T.H.T.; Dennehy, K.M.; Pike, R.N.; Dennison, C. Baboon (Papio ursinus) cathepsin L: purification, characterization and comparison with human and sheep cathepsin L (1995), Comp. Biochem. Physiol. B, 112, 429-439.
[Katunuma 1985] Katunuma, N.; Kominami, E. Lysosomal sequestration of cytosolic enzymes and lysosomal thiol cathepsins (1985), Adv. Enzyme Regul., 23, 159-168.
[V÷lkel 1996] V÷lkel, H.; Kurz, U.; Linder, J.; Klumpp, S.; Gnau, V.; Jung, G.; Schultz, J.E. Cathepsin L is an intracellular and extracellular protease in Paramecium tetraurelia. Purification, cloning, sequencing and specific inhibition by its expressed propeptide (1996), Eur. J. Biochem., 238, 198-206.
[Reddy 1992] Reddy, C.K.; Dhar, S.C. Purification and characterization of collagenolytic property of renal cathepsin L from arthritic rat (1992), Int. J. Biochem., 24, 1465-1473.
[Yamashita 1990] Yamashita, M.; Konagaya, S. Purification and characterization of cathepsin I from the white muscle of chum salmon, Oncorhynchus keta (1990), Comp. Biochem. Physiol. B, 96, 247-252.
[Pike 1992] Pike, R.N.; Coetzer, T.H.T.; Dennison, C. Proteolytic active complexes of cathepsin L and a cysteine proteinase inhibitor. Purification and demonstration of their formation in vitro (1992), Arch. Biochem. Biophys., 294, 623-629.
[Raghav 1993] Raghav, N.; Singh, K.H. Effect of some steroidal & non-steroidal anti-inflammatory drugs on purified goat brain cathepsin (1993), Indian J. Med. Res., 98, 188-192.
[Brinker 2000] Brinker, A.; Weber, E.; Stoll, D.; Voigt, J.; Muller, A.; Sewald, N.; Jung, G.; Wiesmuller, K.H.; Bohley, P. Highly potent inhibitors of human cathepsin L identified by screening combinatorial pentapeptide amide collections (2000), Eur. J. Biochem., 267, 5085-5092.
[Falgueyret 2001] Falgueyret, J.P.; Oballa, R.M.; Okamoto, O.; Wesolowski, G.; Aubin, Y.; Rydzewski, R.M.; Prasit, P.; Riendeau, D.; Rodan, S.B.; Percival, M.D. Novel, nonpeptidic cyanamides as potent and reversible inhibitors of human cathepsins K and L (2001), J. Med. Chem., 44, 94-104.
[Hwang 2006] Hwang, S.R.; Stoka, V.; Turk, V.; Hook, V. Resistance of cathepsin L compared to elastase to proteolysis when complexed with the serpin endopin 2C, and recovery of cathepsin L activity (2006), Biochem. Biophys. Res. Commun., 340, 1238-1243.
[Ohshita 2006] Ohshita, T.; Hiroi, Y. Cathepsin L plays an important role in the lysosomal degradation of L-lactate dehydrogenase (2006), Biosci. Biotechnol. Biochem., 70, 2254-2261.
[Hu 2007b] Hu, Y.; Morioka, K.; Itoh, Y. Hydrolysis of surimi paste from walleye pollock (Theragra chalcogramma) by cysteine proteinase cathepsin L and effect of the proteinase inhibitor (E-64) on gelation (2007), Food Chem., 104, 702-708.
[Liu 2006b] Liu, H.; Yin, L.; Zhang, N.; Li, S.; Ma, C. Purification and characterization of cathepsin L from the muscle of silver carp (Hypophthalmichthys molitrix) (2006), J. Agric. Food Chem., 54, 9584-9591.
[Novinec 2007] Novinec, M.; Grass, R.N.; Stark, W.J.; Turk, V.; Baici, A.; Lenarcic, B. Interaction between human cathepsins K, L, and S and elastins: mechanism of elastinolysis and inhibition by macromolecular inhibitors (2007), J. Biol. Chem., 282, 7893-7902.
[Chowdhury 2008] Chowdhury, S.F.; Joseph, L.; Kumar, S.; Tulsidas, S.R.; Bhat, S.; Ziomek, E.; Menard, R.; Sivaraman, J.; Purisima, E.O. Exploring inhibitor binding at the S subsites of cathepsin L (2008), J. Med. Chem., 51, 1361-1368.
[Bulynko 2006] Bulynko, Y.A.; Hsing, L.C.; Mason, R.W.; Tremethick, D.J.; Grigoryev, S.A. Cathepsin L stabilizes the histone modification landscape on the Y chromosome and pericentromeric heterochromatin (2006), Mol. Cell. Biol., 26, 4172-4184.
[Lecaille 2007] Lecaille, F.; Chowdhury, S.; Purisima, E.; Broemme, D.; Lalmanach, G. The S2 subsites of cathepsins K and L and their contribution to collagen degradation (2007), Protein Sci., 16, 662-670.
[Pager 2006] Pager, C.T.; Craft, W.W.; Patch, J.; Dutch, R.E. A mature and fusogenic form of the Nipah virus fusion protein requires proteolytic processing by cathepsin L (2006), Virology, 346, 251-257.
[Irie 2008a] Irie, O.; Ehara, T.; Iwasaki, A.; Yokokawa, F.; Sakaki, J.; Hirao, H.; Kanazawa, T.; Teno, N.; Horiuchi, M.; Umemura, I.; Gunji, H.; Masuya, K.; Hitomi, Y.; Iwasaki, G.; Nonomura, K.; Tanabe, K.; Fukaya, H.; Kosaka, T.; Snell, C.R.; Hallett, A. Discovery of selective and nonpeptidic cathepsin S inhibitors (2008), Bioorg. Med. Chem. Lett., 18, 3959-3962.
[Irie 2008b] Irie, O.; Yokokawa, F.; Ehara, T.; Iwasaki, A.; Iwaki, Y.; Hitomi, Y.; Konishi, K.; Kishida, M.; Toyao, A.; Masuya, K.; Gunji, H.; Sakaki, J.; Iwasaki, G.; Hirao, H.; Kanazawa, T.; Tanabe, K.; Kosaka, T.; Hart, T.W.; Hallett, A. 4-Amino-2-cyanopyrimidines: novel scaffold for nonpeptidic cathepsin S inhibitors (2008), Bioorg. Med. Chem. Lett., 18, 4642-4646.
[Zhu 2008a] Zhu, B.W.; Zhao, L.L.; Sun, L.M.; Li, D.M.; Murata, Y.; Yu, L.; Zhang, L. Purification and characterization of a cathepsin L-like enzyme from the body wall of the sea cucumber Stichopus japonicus (2008), Biosci. Biotechnol. Biochem., 72, 1430-1437.
[Hook 2009] Hook, V.; Funkelstein, L.; Toneff, T.; Mosier, C.; Hwang, S.R. Human pituitary contains dual cathepsin L and prohormone convertase processing pathway components involved in converting POMC into the peptide hormones ACTH, alpha-MSH, and beta-endorphin (2009), Endocrine, 35, 429-437.
[Mihelic 2008] Mihelic, M.; Dobersek, A.; Guncar, G.; Turk, D. Inhibitory fragment from the p41 form of invariant chain can regulate activity of cysteine cathepsins in antigen presentation (2008), J. Biol. Chem., 283, 14453-14460.
[Beavers 2008] Beavers, M.P.; Myers, M.C.; Shah, P.P.; Purvis, J.E.; Diamond, S.L.; Cooperman, B.S.; Huryn, D.M.; Smith, A.B. Molecular docking of cathepsin L inhibitors in the binding site of papain (2008), J. Chem. Inf. Model., 48, 1464-1472.
[Ito 2009] Ito, H.; Watanabe, M.; Kim, Y.T.; Takahashi, K. Inhibition of rat liver cathepsins B and L by the peptide aldehyde benzyloxycarbonyl-leucyl-leucyl-leucinal and its analogues (2009), J. Enzyme Inhib. Med. Chem., 24, 279-286.
[Urbich 2008] Urbich, C.; Dernbach, E.; Roessig, L.; Zeiher, A.M.; Dimmeler, S. High glucose reduces cathepsin L activity and impairs invasion of circulating progenitor cells (2008), J. Mol. Cell. Cardiol., 45, 429-436.
[Hwang 2009] Hwang, S.R.; Bundey, R.; Toneff, T.; Hook, V. Endopin serpin protease inhibitors localize with neuropeptides in secretory vesicles and neuroendocrine tissues (2009), Neuroendocrinology, 89, 210-216.
[Park 2009] Park, Y.; Kong, J.Y.; Cho, H. A furanquinone from Paulownia tomentosa stem for a new cathepsin K inhibitor (2009), Phytother. Res., 23, 1485-1488.
[Ahn 2010] Ahn, S.J.; Sung, J.H.; Kim, N.Y.; Lee, A.R.; Jeon, S.J.; Lee, J.S.; Kim, J.K.; Chung, J.K.; Lee, H.H. Molecular cloning, expression, and characterization of cathepsin L from mud loach (Misgurnus mizolepis) (2010), Appl. Biochem. Biotechnol., 162, 1858-1871.
[Asaad 2009] Asaad, N.; Bethel, P.A.; Coulson, M.D.; Dawson, J.E.; Ford, S.J.; Gerhardt, S.; Grist, M.; Hamlin, G.A.; James, M.J.; Jones, E.V.; Karoutchi, G.I.; Kenny, P.W.; Morley, A.D.; Oldham, K.; Rankine, N.; Ryan, D.; Wells, S.L.; Wood, L.; Augustin, M.; Krapp, S.; Simader, H.; Steinbacher, S. Dipeptidyl nitrile inhibitors of Cathepsin L (2009), Bioorg. Med. Chem. Lett., 19, 4280-4283.
[Kishore Kumar 2010] Kishore Kumar, G.D.; Chavarria, G.E.; Charlton-Sevcik, A.K.; Arispe, W.M.; Macdonough, M.T.; Strecker, T.E.; Chen, S.E.; Siim, B.G.; Chaplin, D.J.; Trawick, M.L.; Pinney, K.G. Design, synthesis, and biological evaluation of potent thiosemicarbazone based cathepsin L inhibitors (2010), Bioorg. Med. Chem. Lett., 20, 1415-1419.
[Cardenas-Lopez 2009] Cardenas-Lopez, J.; Haard, N. Identification of a cysteine proteinase from Jumbo squid (Dosidicus gigas) hepatopancreas as cathepsin L (2009), Food Chem., 112, 442-447.
[Larson 2009] Larson, E.T.; Parussini, F.; Huynh, M.H.; Giebel, J.D.; Kelley, A.M.; Zhang, L.; Bogyo, M.; Merritt, E.A.; Carruthers, V.B. Toxoplasma gondii cathepsin L is the primary target of the invasion-inhibitory compound morpholinurea-leucyl-homophenyl-vinyl sulfone phenyl (2009), J. Biol. Chem., 284, 26839-26850.
[Hu 2010] Hu, Y.; Morioka, K.; Itoh, Y. Participation of cysteine protease cathepsin L in the gel disintegration of red bulleye (Priacanthus macracanthus) surimi gel paste (2010), J. Sci. Food Agric., 90, 370-375.
[Lankelma 2010] Lankelma, J.M.; Voorend, D.M.; Barwari, T.; Koetsveld, J.; Van der Spek, A.H.; De Porto, A.P.; Van Rooijen, G.; Van Noorden, C.J. Cathepsin L, target in cancer treatment? (2010), Life Sci., 86, 225-233.
[Shah 2010] Shah, P.P.; Wang, T.; Kaletsky, R.L.; Myers, M.; Puvis, J.E.; Jing, H.; Huryn, D.M.; Greenbaum, D.C.; Smith, A.B.; Bates, P.; Diamond, S.L. A small molecule oxocarbazate inhibitor of human cathepsin L blocks SARS and Ebola pseudotype virus infection into HEK 293T cells (2010), Mol. Pharmacol., 78, 319-324.
[Savalas 2011] Savalas, L.R.; Gasnier, B.; Damme, M.; Luebke, T.; Wrocklage, C.; Debacker, C.; Jezegou, A.; Reinheckel, T.; Hasilik, A.; Saftig, P.; Schroeder, B. Disrupted in renal carcinoma 2 (DIRC2), a novel transporter of the lysosomal membrane, is proteolytically processed by cathepsin L (2011), Biochem. J., 439, 113-128.
[Costa 2012] Costa, T.F.; Reis, F.C.; Lima, A.P. Substrate inhibition and allosteric regulation by heparan sulfate of Trypanosoma brucei cathepsin L (2012), Biochim. Biophys. Acta, 1824, 493-501.
[Adams-Cioaba 2011] Adams-Cioaba, M.A.; Krupa, J.C.; Xu, C.; Mort, J.S.; Min, J. Structural basis for the recognition and cleavage of histone H3 by cathepsin L (2011), Nat. Commun., 2, 197.
[Janoir 2007] Janoir, C.; Pechine, S.; Grosdidier, C.; Collignon, A. Cwp84, a surface-associated protein of Clostridium difficile, is a cysteine protease with degrading activity on extracellular matrix proteins (2007), J. Bacteriol., 189, 7174-7180.
[Torkar 2013] Torkar, A.; Lenarcic, B.; Lah, T.; Dive, V.; Devel, L. Identification of new peptide amides as selective cathepsin L inhibitors: the first step towards selective irreversible inhibitors? (2013), Bioorg. Med. Chem. Lett., 23, 2968-2973.
[Lee 2012] Lee, A.R.; Bak, H.J.; Kim, N.Y.; Kim, M.S.; Go, H.J.; Han, J.W.; Ahn, S.J.; Park, N.G.; Chung, J.K.; Lee, H.H. Cloning, heterologous expression, and enzymatic characterization of cathepsin L from starfish (Asterina pectinifera) (2012), Biosci. Biotechnol. Biochem., 76, 2342-2346.
[Ramalho 2014] Ramalho, S.D.; De Sousa, L.R.; Nebo, L.; Maganhi, S.H.; Caracelli, I.; Zukerman-Schpector, J.; Lima, M.I.; Alves, M.F.; Da Silva, M.F.; Fernandes, J.B.; Vieira, P.C. Triterpenoids as novel natural inhibitors of human cathepsin L (2014), Chem. Biodivers., 11, 1354-1363.
[Zhong 2012] Zhong, C.; Cai, Q.; Liu, G.; Sun, L.; Hara, K.; Su, W.; Cao, M. Purification and characterisation of cathepsin L from the skeletal muscle of blue scad (Decapterus maruadsi) and comparison of its role with myofibril-bound serine proteinase in the degradation of myofibrillar proteins (2012), Food Chem., 133, 1560-1568.
[Steverding 2012] Steverding, D.; Sexton, D.W.; Wang, X.; Gehrke, S.S.; Wagner, G.K.; Caffrey, C.R. Trypanosoma brucei: chemical evidence that cathepsin L is essential for survival and a relevant drug target (2012), Int. J. Parasitol., 42, 481-488.
[Shivanna 2014] Shivanna, V.; Kim, Y.; Chang, K.O. Endosomal acidification and cathepsin L activity is required for calicivirus replication (2014), Virology, 464-465, 287-295.
[Tamhane 2016] Tamhane, T.; Lllukkumbura, R.; Lu, S.; Maelandsmo, G.M.; Haugen, M.H.; Brix, K. Nuclear cathepsin L activity is required for cell cycle progression of colorectal carcinoma cells (2016), Biochimie, 122, 208-218 .
[Dana 2019] Dana, D.; Garcia, J.; Bhuiyan, A.I.; Rathod, P.; Joo, L.; Novoa, D.A.; Paroly, S.; Fath, K.R.; Chang, E.J.; Pathak, S.K. Cell penetrable, clickable and tagless activity-based probe of human cathepsin L (2019), Bioorg. Chem., 85, 505-514 .
[Luo 2019] Luo, H.; Tie, L.; Cao, M.; Hunter, A.K.; Pabst, T.M.; Du, J.; Field, R.; Li, Y.; Wang, W.K. Cathepsin L causes proteolytic cleavage of chinese-hamster-ovary cell expressed proteins during processing and storage identification, characterization, and mitigation (2019), Biotechnol. Prog., 35, e2732 .
[Jefferson 2016] Jefferson, T.; McShan, D.; Warfield, J.; Ogungbe, I.V. Screening and identification of inhibitors of Trypanosoma brucei cathepsin L with antitrypanosomal activity (2016), Chem. Biol. Drug Des., 87, 154-158 .
[Pranjol 2019] Pranjol, M.Z.I.; Gutowski, N.J.; Hannemann, M.; Whatmore, J.L. Cathepsin L induces proangiogenic changes in human omental microvascular endothelial cells via activation of the ERK1/2 pathway (2019), Curr. Cancer Drug Targets, 19, 231-242 .
[Shen 2015] Shen, J.D.; Cai, Q.F.; Yan, L.J.; Du, C.H.; Liu, G.M.; Su, W.J.; Ke, C.; Cao, M.J. Cathepsin L is an immune-related protein in Pacific abalone (Haliotis discus hannai) - purification and characterization (2015), Fish Shellfish Immunol., 47, 986-995 .
[Ma 2019] Ma, C.; Liang, K.; Tang, L.; He, S.; Liu, X.; He, M.; Li, Y. Identification and characteristics of a cathepsin L-like cysteine protease from Clonorchis sinensis (2019), Parasitol. Res., 118, 829-835 .
[BRENDA reference 755110] BRENDA reference 755110